Caption: Two pathways generate phosphatidylcholine in the liver: the choline pathway and the phosphatidylethanolamine N-methylase pathway. AdoHcy, adenosylhomocysteine; AdoMet, S-adenosylmethionine; DG, diacylglycerol; PPi, pyrophosphate. Reproduced with permission from reference .
Paper: Choline, Its Potential Role in Nonalcoholic Fatty Liver Disease, and the Case for Human and Bacterial Genes. Jill L Sherriff, et al. Adv Nutr. 2016 Jan;7(1):5-13. PMC4717871, F3
Pathway figure: Two pathways generate phosphatidylcholine in the liver: the choline pathway and the phosphatidylethanolamine N-methylase pathway
